MNXR102350: Phosphatidate phosphatase (n-C16:0)

Reaction: 1,2-dihexadecanoyl-sn-glycerol (MNXM3132) + phosphate (MNXM9) = 1,2-dihexadecanoyl-sn-glycero-3-phosphate (MNXM731668) + H2O (WATER)
Mass and charge balanced.
Compounds:
- 1,2-dihexadecanoyl-sn-glycerol (MNXM3132; chebi:82929), C35H68O5, charge 0, SMILES CCCCCCCCCCCCCCCC(=O)OC[C@H](CO)OC(=O)CCCCCCCCCCCCCCC
- phosphate (MNXM9; chebi:43474), HO4P, charge -2, SMILES [H]OP(=O)([O-])[O-]
- 1,2-dihexadecanoyl-sn-glycero-3-phosphate (MNXM731668; chebi:72859), C35H67O8P, charge -2, SMILES CCCCCCCCCCCCCCCC(=O)OC[C@H](COP(=O)([O-])[O-])OC(=O)CCCCCCCCCCCCCCC
- H2O (WATER; mnx:WATER), H2O, charge 0, SMILES [H]O[H]
EC numbers: 3.1.3.4 (phosphatidate phosphatase)

The same reaction in each source database:
- BiGG PAPA160 (Phosphatidate phosphatase (n-C16:0)): 1,2-Diacyl-sn-glycerol (dihexadecanoyl, n-C16:0) + Phosphate = H2O H2O + 1,2-dihexadecanoyl-sn-glycerol 3-phosphate
- BiGG PAPA160h (Phosphatidate phosphatase (n-C16:0)): 1,2-Diacyl-sn-glycerol (dihexadecanoyl, n-C16:0) + Phosphate = H2O H2O + 1,2-dihexadecanoyl-sn-glycerol 3-phosphate
- BiGG PAPA160pp (Phosphatidate phosphatase (periplasmic, n-C16:0)): 1,2-Diacyl-sn-glycerol (dihexadecanoyl, n-C16:0) + Phosphate = H2O H2O + 1,2-dihexadecanoyl-sn-glycerol 3-phosphate
- Rhea 43236: 1,2-dihexadecanoyl-sn-glycero-3-phosphate + H2O = 1,2-dihexadecanoyl-sn-glycerol + phosphate
- ModelSEED rxn20572 (phosphatidate phosphatase; PAP, Lipin; PHOSPHATIDATE-PHOSPHATASE-RXN.c.metaexp.CPD0-1422_CPD66-34; acid phosphatidyl phosphatase; diacylglycerol-3-phosphate phosphohydrolase; phosphatic acid phosphatase; phosphatic acid phosphohydrolase): H2O + dipalmitoyl phosphatidate = Phosphate + 1,2-dipalmitoylglycerol
- ModelSEED rxn28076 (RXNQT-4395.d; PAP, Lipin; acid phosphatidyl phosphatase; diacylglycerol-3-phosphate phosphohydrolase; phosphatic acid phosphatase; phosphatic acid phosphohydrolase; phosphatidate phosphatase): H2O + dipalmitoyl phosphatidate = Phosphate + 1,2-dipalmitoylglycerol
- ModelSEED rxn37008 (phosphatidate phosphatase; PAP, Lipin; PHOSPHATIDATE-PHOSPHATASE-RXN.v.metaexp.CPD0-1422_CPD66-34; acid phosphatidyl phosphatase; diacylglycerol-3-phosphate phosphohydrolase; phosphatic acid phosphatase; phosphatic acid phosphohydrolase): H2O + dipalmitoyl phosphatidate = Phosphate + 1,2-dipalmitoylglycerol
- ModelSEED rxn37009 (phosphatidate phosphatase; PAP, Lipin; PHOSPHATIDATE-PHOSPHATASE-RXN.w.metaexp.CPD0-1422_CPD66-34; acid phosphatidyl phosphatase; diacylglycerol-3-phosphate phosphohydrolase; phosphatic acid phosphatase; phosphatic acid phosphohydrolase): H2O + dipalmitoyl phosphatidate = Phosphate + 1,2-dipalmitoylglycerol
